OR2T12 (olfactory receptor, family 2, subfamily T, member 12)
Signalling relations curated in SPIKE. Organism: Homo sapiens.

Member of: Olfactory receptors-F2 (family)